Pathway figure: Scheme representing the effect of FGF2 on the activity of connexin hemichannels and consequences on ATP release and proliferation of cultured tanycytes
Paper: The FGF2‐induced tanycyte proliferation involves a connexin 43 hemichannel/purinergic‐dependent pathway. Antonia Recabal, et al. J Neurochem. 2021 Jan;156(2):182-199. PMC7894481, F8
Text mining of the figure suggests these Homo sapiens genes: NPY, FGF2, FGFR1

Caption: Scheme representing the effect of FGF2 on the activity of connexin hemichannels and consequences on ATP release and proliferation of cultured tanycytes. 1) FGF2 induces proliferation of cultured tanycytes via activation of FGFR1, leading to 2) increase connexin43 hemichannel (Cx43 HC) opening, and 3) ATP release via Cx43 HCs. ATP through autocrine signaling could activate 4a) P2Y1 located in the tanycytes for inducing [Ca2+]i increases, which could mediate 5a) tanycyte proliferation. In addition, P2Y 2,4,11,12, and 13 receptors located in tanycytes and the adenosine receptor P1A could potentiate these effects. Another action that could be attributed to ATP released by the tanycytes, is the 4b) paracrine activation of P2X4R in NPY neurons that release GABA
